Relations of Homo sapiens FAM76B in Comparative Toxicogenomics Database, through Pathway Commons
This database curates links between chemicals and genes. Its gene-to-gene pairs are inferred by rule, often only because both genes are linked to the same chemical, so the cited papers may not show a direct effect.

FAM76B has its expression controlled by NOG [PMID 27188386].
FAM76B is affected by (-)-demecolcine [PMID 23649840]; 1-chloro-2,4-dinitrobenzene; 2,2',4,4'-Tetrabromodiphenyl ether [PMID 19095052]; 5-fluorouracil [PMID 16510598]; CGP 52608 [PMID 28238834]; Copper [PMID 20971185]; FR900359 [PMID 37730182]; N(alpha)-methyl-L-tryptophan [PMID 31054353]; Vincristine [PMID 23649840]; aristolochic acid A [PMID 33212167]; bisphenol A [PMID 29275510, 32145629]; caffeine [PMID 35688186]; cisplatin [PMID 27392435]; copper(II) sulfate [PMID 19549813]; dicrotophos [PMID 28302478]; dorsomorphin [PMID 27188386]; ethyl methanesulfonate [PMID 23649840]; hydrogen peroxide [PMID 18951874]; leflunomide [PMID 28988120]; methyl methanesulfonate [PMID 23649840]; testosterone [PMID 33359661]; trichostatin A [PMID 24935251, 26272509, 27188386]; urethane [PMID 28818685]; valproic acid [PMID 23179753, 24383497, 25979313, 29154799]; vorinostat [PMID 27188386].
FAM76B is in a complex with RORA.